Escherichia coli str. B substr. BL21(DE3) (BioModels MODEL2408040002): Riboflavin metabolism
Organism: Escherichia coli
13 reactions and 13 genes.
The model assigns no subsystems; reactions are grouped by the KEGG pathway of their KEGG reaction, so a group may be only a fragment of its pathway.

reaction | equation | compartment | EC | gene rule | PMID
DB4PS: 3,4-Dihydroxy-2-butanone-4-phosphate synthase | D-Ribulose 5-phosphate -> 3,4-dihydroxy-2-butanone 4-phosphate + Formate + H+ | cytosol | 4.1.99.12 | ribB [ECD_02913] | -
RBFSa: Riboflavin synthase | 4-(1-D-Ribitylamino)-5-aminouracil + 3,4-dihydroxy-2-butanone 4-phosphate -> 6,7-Dimethyl-8-(1-D-ribityl)lumazine + 2 H2O + Phosphate | cytosol | 2.5.1.78, 2.5.1.9 | ribE [ECD_00363] | -
RBFSb: Riboflavin synthase | 2 6,7-Dimethyl-8-(1-D-ribityl)lumazine -> 4-(1-D-Ribitylamino)-5-aminouracil + Riboflavin | cytosol | 2.5.1.9 | ribC [ECD_01633] | -
RBFK: Riboflavin kinase | ATP + Riboflavin -> ADP + FMN + H+ | cytosol | 2.7.1.26 | ribF [ECD_00029] | -
ACP1_FMN: Acid phosphatase (FMN) | FMN + H2O -> Phosphate + Riboflavin | cytosol | 3.1.3.102, 3.1.3.2 | cof [ECD_00398] or yigB [ECD_03688] or ybjI [ECD_00811] | -
FMNAT: FMN adenylyltransferase | ATP + FMN + H+ -> Flavin adenine dinucleotide oxidized + Diphosphate | cytosol | 2.7.7.2 | ribF [ECD_00029] | -
FMNRx2: FMN reductase | FMN + H+ + Nicotinamide adenine dinucleotide phosphate - reduced -> Reduced FMN + Nicotinamide adenine dinucleotide phosphate | cytosol | 1.5.1.-, 1.5.1.38, 1.5.1.39 | ssuE [ECD_00941] or fre [ECD_03735] or (cysJ [ECD_02609] and cysI [ECD_02608]) | -
FMNRx: FMN reductase | FMN + H+ + Nicotinamide adenine dinucleotide - reduced -> Reduced FMN + Nicotinamide adenine dinucleotide | cytosol | 1.5.1.-, 1.5.1.36, 1.5.1.39, 1.5.1.41, 1.5.1.42 | ssuE [ECD_00941] or fre [ECD_03735] | -
GTPCII2: GTP cyclohydrolase II (25drapp) | GTP + 3 H2O -> 2,5-Diamino-6-(ribosylamino)-4-(3H)-pyrimidinone 5'-phosphate + Formate + 2 H+ + Diphosphate | cytosol | 3.5.4.25 | ribA [ECD_01254] | -
DHPPDA2: Diaminohydroxyphosphoribosylaminopryrimidine deaminase (25drapp) | 2,5-Diamino-6-(ribosylamino)-4-(3H)-pyrimidinone 5'-phosphate + H2O + H+ -> 5-Amino-6-(5'-phosphoribosylamino)uracil + Ammonium | cytosol | 3.5.4.26 | ribD [ECD_00362] | -
APRAUR: 5-amino-6-(5-phosphoribosylamino)uracil reductase | 5-Amino-6-(5'-phosphoribosylamino)uracil + H+ + Nicotinamide adenine dinucleotide phosphate - reduced -> 5-Amino-6-(5'-phosphoribitylamino)uracil + Nicotinamide adenine dinucleotide phosphate | cytosol | 1.1.1.193 | ribD [ECD_00362] | -
PMDPHT: Pyrimidine phosphatase | 5-Amino-6-(5'-phosphoribitylamino)uracil + H2O -> 4-(1-D-Ribitylamino)-5-aminouracil + Phosphate | cytosol | 3.1.3.-, 3.1.3.104 | ybjI [ECD_00811] or yigB [ECD_03688] | -
FADRx2: FAD reductase | Flavin adenine dinucleotide oxidized + H+ + Nicotinamide adenine dinucleotide phosphate - reduced -> Flavin adenine dinucleotide reduced + Nicotinamide adenine dinucleotide phosphate | cytosol | 1.5.1.30, 1.5.1.45 | cysJ [ECD_02609] and cysI [ECD_02608] | -